Reaction: NADPH + DHPR <-> Enzyme-NADPH complex (SABIO-RK)

Escherichia coli: 4-hydroxy-tetrahydrodipicolinate reductase (EC 1.17.1.8), dapB (P04036). Source: Expression, purification, and characterization of Escherichia coli dihydrodipicolinate reductase (PMID 7893644).
  - DHPR + NADPH => Enzyme-NADPH complex